# CCAR2-ESR2 complex

Organism: Homo sapiens
Source: CORUM
Cell line: MDA-MB- 231 cells; T47D cells
Purification: coimmunoprecipitation; gst pull down; fluorescence microscopy
Reference: PMID 20074560

CCAR2 (DBC1) interacts with estrogen receptor beta (ESR2), LXRalpha and Rev-erb alpha and functions as a transcriptional co-repressor, while CCAR2 acts as a co-activator of RARalpha and the androgen receptor to promote their transcriptional activities. The CCAR2-ESR2 complex is formed in a ligand-independent manner.

Subunits (2):
- CCAR2 (cell cycle and apoptosis regulator 2): Cell cycle and apoptosis regulator protein 2
- ESR2 (estrogen receptor 2): Estrogen receptor beta

Synonyms: DBC1-ESR2 complex
Functions: nucleus; regulation of DNA-templated transcription; response to estradiol; cellular response to hormone stimulus
Drugs: Using luciferase reporter gene experiments in HEK293 cells, it was shown that estradiol (E2) inhibits the activity of the CCAR2-ESR2 complex (PMID: 20074560).
